Published model iRS1563: Drug metabolism - other enzymes
Organism: Zea mays
11 reactions and 26 genes.
The model file names no subsystems; reactions are grouped by the subsystem or pathway that their identifiers have in BiGG, VMH, KEGG or MetaCyc, so a group may be only a fragment of its pathway.

reaction | equation | compartment | EC | gene rule | PMID
5'-deoxy-5-fluorocytidine aminohydrolase | H2O + 5'-Deoxy-5-fluorocytidine -> NH3 + 5'-Deoxy-5-fluorouridine | cytoplasm | - | LOC100285960 or LOC103641779 or (LOC100274706 and LOC103633484 and LOC103627634 and GRMZM2G138041 and GRMZM2G055807) or LOC100382802 or LOC100285891 or LOC103630162 or GRMZM2G467886 or GRMZM2G057394 or LOC100502292 or LOC100281463 or AC194970.5_FG009 | -
5,6-dihydro-5-fluorouracil amidohydrolase | H2O + 5,6-Dihydro-5-fluorouracil -> alpha-Fluoro-beta-ureidopropionic acid | cytoplasm | - | LOC100283069 | -
alpha-fluoro-beta-ureidopropionic acid amidohydrolase | H2O + alpha-Fluoro-beta-ureidopropionic acid -> CO2 + NH3 + alpha-Fluoro-beta-alanine | cytoplasm | - | LOC100286090 | -
5-fluorouridine monophosphate:diphosphate phospho-alpha-D-ribosyl-transferase | 5-Phospho-alpha-D-ribose 1-diphosphate + 5-FU -> Diphosphate + 5-Fluorouridine monophosphate | cytoplasm | - | LOC100283449 | -
ATP:5-fluorodeoxyuridine 5'-phosphotransferase | ATP + 5-Fluorodeoxyuridine -> ADP + 2 H+ + 5-Fluorodeoxyuridine monophosphate | cytoplasm | - | LOC732747 | -
6-thioinosine 5'-monophosphate:diphosphate", 'phospho-D-ribosyltransferase | 5-Phospho-alpha-D-ribose 1-diphosphate + 6-Mercaptopurine -> Diphosphate + 6-Thioinosine-5'-monophosphate | cytoplasm | - | LOC100274341 | -
6-thioinosine 5'-monophosphate:NAD+ oxidoreductase | H2O + NAD+ + 6-Thioinosine-5'-monophosphate -> NADH + H+ + 6-Thioxanthine 5'-monophosphate | cytoplasm | - | LOC103635598 | -
6-thioxanthine 5'-monophosphate:L-glutamine amido-ligase", '(AMP-forming) | H2O + ATP + L-Glutamine + 6-Thioxanthine 5'-monophosphate -> Diphosphate + AMP + L-Glutamate + 6-Thioguanosine monophosphate | cytoplasm | - | LOC100280714 or LOC100274137 | -
6-methylthiopurine 5'-monophosphate ribonucleotide:diphosphate", 'phospho-D-ribosyltransferase | 5-Phospho-alpha-D-ribose 1-diphosphate + 6-Methylmercaptopurine -> Diphosphate + 6-Methylthiopurine 5'-monophosphate ribonucleotide | cytoplasm | - | - | -
inosine triphosphate pyrophosphatase | H2O + 6-Mercaptopurine ribonucleoside triphosphate -> Diphosphate + 2 H+ + 6-Thioinosine-5'-monophosphate | cytoplasm | - | GRMZM2G169927 and GRMZM2G042572 and LOC100284501 | -
6-thioguanosine monophosphate:diphosphate phospho-D-ribosyltransferase | 5-Phospho-alpha-D-ribose 1-diphosphate + Thioguanine -> Diphosphate + 6-Thioguanosine monophosphate | cytoplasm | - | LOC100280714 | -